Pathway figure: Regulatory mechanisms of WBP2 in breast cancer
Paper: WW domain-binding protein 2: an adaptor protein closely linked to the development of breast cancer. Shuai Chen, et al. Mol Cancer. 2017;16:128. PMC5518133, F2
Text mining of the figure suggests these Homo sapiens genes: EGFR, WBP2, CTNNB1, CCND1

Caption: Regulatory mechanisms of WBP2 in breast cancer. a Once nER activated by estradiol, WBP2 then binds to YAP for stimulating the transcriptional activation of ERα. b WBP2 participates in the EGF signaling pathway thru binding to the complex of c-Yes and YAP in breast cancer. c ERα-medicated Wnt expression can activate GSKβ/β-catenin to promote the ERα-launched transcriptional programming. d WWOX binds PPxY domain of WBP2 and sequesters it in the cytoplasm, suppressing WBP2-mediated transcriptional functions. e TAZ interacts with WBP2 to improve the cell proliferation, migration, and survival through Hippo pathway in breast cancer, and the binding of them may also trigger the transcription activation of ERα. f Tyrosine phosphorylation of WBP2 possibly can be activated by several tyrosine kinases via the binding of E2 to mER and be drived into nuclei to function as a coactivator of ER
